COPS8 (Homo sapiens): relations recorded in Comparative Toxicogenomics Database
Gene-to-gene relations here were derived automatically, often by joining two papers through a shared chemical. They need not mean that one gene acts on the other.

COPS8 has its expression controlled by NOG [PMID 27188386].
COPS8 has its state changed by AQP7 [PMID 11972053, 32406909]; AQP9 [PMID 11972053, 19341753, 32406909]; AS3MT [PMID 28537708, 32406909]; CTSL [PMID 23968587, 32406909]; GSTO1 [PMID 16930657, 32406909]; PNP [PMID 12928150, 19248796, 32406909]; SLCO1B1 [PMID 16479312, 32406909].
COPS8 is affected by CGP 52608 [PMID 28238834]; Lactic Acid [PMID 30851411]; Selenium [PMID 19244175]; aflatoxin B1 [PMID 22100608, 27153756]; all-trans-retinoic acid [PMID 21934132, 33167477]; arsenite(3-) [PMID 32406909]; benzo[a]pyrene [PMID 20097212, 27901495]; bisphenol A [PMID 26982218, 28505145, 29275510, 31601247, 37567409]; diethylstilbestrol [PMID 36621641]; dorsomorphin [PMID 27188386]; doxorubicin [PMID 29803840]; ethyl methanesulfonate [PMID 23649840]; formaldehyde [PMID 23649840]; hydrogen peroxide [PMID 20044591]; ivermectin [PMID 32959892]; mercury dibromide [PMID 26272509, 27188386]; methylmercury chloride [PMID 28001369]; paracetamol [PMID 22230336]; tert-butyl hydroperoxide [PMID 15336504]; trichostatin A [PMID 26272509, 27188386]; valproic acid [PMID 23179753, 25979313]; vorinostat [PMID 27188386].
COPS8 is in a complex with G3BP1; RORA.